Pathway figure: Induction of interferonB and interferon signaling by TRAIL and Smac mimetics via caspase-8 in breast cancer cells
Paper: Induction of interferon-β and interferon signaling by TRAIL and Smac mimetics via caspase-8 in breast cancer cells. Victoria Granqvist, et al. PLoS One. 2021;16(3):e0248175. PMC7996988, F8
Automatic matches of the figure's words to Homo sapiens gene names (unchecked): STAT1, IRF9, IFNAR2, IFNAR1

Caption: The hypothesis suggests a pathway following TRAIL stimulation leading to induction of interferon-stimulated genes (ISGs).
